RHEA:63592: 1-(1Z-octadecenyl)-2-(9Z-octadecenoyl)-sn-glycero-3-phosphoethanolamine + 1,2-dihexadecanoyl-sn-glycero-3-phosphocholine = 1-O-(1Z-octadecenoyl)-2-(9Z-octadecenoyl)-sn-glycero-3-phospho-N-hexadecanoyl-ethanolamine + 2-hexadecanoyl-sn-glycero-3-phosphocholine + H(+)

Left side:
- 1-(1Z-octadecenyl)-2-(9Z-octadecenoyl)-sn-glycero-3-phosphoethanolamine [1-(1Z-octadecenyl)-2-(9Z-octadecenoyl)-sn-glycero-3-phosphoethanolamine zwitterion]: CHEBI:78340; formula C41H80NO7P, charge 0; SMILES CCCCCCCC/C=C\CCCCCCCC(=O)O[C@H](CO/C=C\CCCCCCCCCCCCCCCC)COP(=O)([O-])OCC[NH3+]
- 1,2-dihexadecanoyl-sn-glycero-3-phosphocholine: CHEBI:72999; formula C40H80NO8P, charge 0; SMILES CCCCCCCCCCCCCCCC(=O)OC[C@H](COP(=O)([O-])OCC[N+](C)(C)C)OC(=O)CCCCCCCCCCCCCCC
Right side:
- 1-O-(1Z-octadecenoyl)-2-(9Z-octadecenoyl)-sn-glycero-3-phospho-N-hexadecanoyl-ethanolamine [N-hexadecanoyl-1-[(1Z)-octadecenoyl]-2-oleoyl-sn-glycero-3-phosphoethanolamine(1−)]: CHEBI:138663; formula C57H109NO8P, charge -1; SMILES CCCCCCCC/C=C\CCCCCCCC(=O)O[C@H](CO/C=C\CCCCCCCCCCCCCCCC)COP(=O)([O-])OCCNC(=O)CCCCCCCCCCCCCCC
- 2-hexadecanoyl-sn-glycero-3-phosphocholine [2-palmitoyl-sn-glycero-3-phosphocholine]: CHEBI:76078; formula C24H50NO7P, charge 0; SMILES CCCCCCCCCCCCCCCC(=O)O[C@H](CO)COP(=O)([O-])OCC[N+](C)(C)C
- H(+) [hydron]: CHEBI:15378; formula H, charge 1; SMILES [H+]
Reaction SMILES (left to right): CCCCCCCC/C=C\CCCCCCCC(=O)O[C@H](CO/C=C\CCCCCCCCCCCCCCCC)COP(=O)([O-])OCC[NH3+].CCCCCCCCCCCCCCCC(=O)OC[C@H](COP(=O)([O-])OCC[N+](C)(C)C)OC(=O)CCCCCCCCCCCCCCC>>CCCCCCCC/C=C\CCCCCCCC(=O)O[C@H](CO/C=C\CCCCCCCCCCCCCCCC)COP(=O)([O-])OCCNC(=O)CCCCCCCCCCCCCCC.CCCCCCCCCCCCCCCC(=O)O[C@H](CO)COP(=O)([O-])OCC[N+](C)(C)C.[H+]
Status: approved, chemically balanced.
Specific form of: a 1-O-(1Z-alkenyl)-2-acyl-sn-glycero-3-phosphoethanolamine + a 1,2-diacyl-sn-glycero-3-phosphocholine = N-acyl-1-O-(1Z-alkenyl)-2-acyl-sn-glycero-3-phosphoethanolamine + a 2-acyl-sn-glycero-3-phosphocholine + H(+) (RHEA:63596)

Enzymes curated in Swiss-Prot (2 proteins, 2 organisms):
- Mus musculus (Mouse): Pla2g4e, Cytosolic phospholipase A2 epsilon (Q50L42; physiological direction left-to-right; experimental; PMID:29447909)
- Homo sapiens (Human): PLA2G4E, Cytosolic phospholipase A2 epsilon (Q3MJ16; physiological direction left-to-right; by similarity)

Literature: PMID:29447909
